Pathway figure: Influence of indole derivatives on the Ras-Related signaling pathway
Paper: Regulation of the Ras-Related Signaling Pathway by Small Molecules Containing an Indole Core Scaffold: A Potential Antitumor Therapy. Fei-Yu Chen, et al. Front Pharmacol. 2020;11:280. PMC7082308, F3
Automatic matches of the figure's words to Mus musculus gene names (unchecked): Icmt, Rce1, ras, Apk, pl
